hypothetical protein (PA4163)

Organism: Pseudomonas aeruginosa PAO1
Location: Cytoplasmic
Specific function: carbon-nitrogen ligase activity, with glutamine as amido-N-donor

Reactions
Monocarboxylic-Acid-Amides + Water => Monocarboxylates + Ammonium

Gene Ontology
Function: carbon-nitrogen ligase activity, with glutamine as amido-N-donor